A KEGG ortholog group

Reactions catalysed:
- (S)-Scoulerine + [Reduced NADPH---hemoprotein reductase] + Oxygen <=> (S)-Cheilanthifoline + [Oxidized NADPH---hemoprotein reductase] + 2 H2O (R03834)

Pathways:
- Isoquinoline alkaloid biosynthesis (map00950)
- Metabolic pathways (map01100)
- Biosynthesis of secondary metabolites (map01110)

Modules:
- Sanguinarine biosynthesis, (S)-reticuline => sanguinarine (M00945)

Functional classification:
- KEGG Orthology (KO) > Brite Hierarchies > Protein families: metabolism > Cytochrome P450
- Enzymes > 1. Oxidoreductases > 1.14  Acting on paired donors, with incorporation or reduction of molecular oxygen > 1.14.19  With oxidation of a pair of donors resulting in the reduction of O2 to two molecules of water > 1.14.19.65  this ortholog
- Cytochrome P450 > Cytochrome P450, plant type > CYP719 family

Name of this ortholog: (S)-cheilanthifoline synthase
KEGG ortholog K21070
Symbol: CYP719A14
EC: 1.14.19.65

Cross-references:
- GO: 0047053

References:
- Diaz Chavez ML et al. Characterization of two methylenedioxy bridge-forming cytochrome P450-dependent enzymes of alkaloid formation in the Mexican prickly poppy Argemone mexicana. Arch Biochem Biophys 507:186-93 (2011) doi:10.1016/j.abb.2010.11.016
